Richards2016 - Genome-scale metabolic reconstruction of Methanococcus maripaludis (iMR539) (BioModels BIOMD0000001099): Glycine and Serine Utilization
Organism: Methanococcus maripaludis
4 reactions and 5 genes.

reaction | equation | compartment | EC | gene rule | PMID
dihydrolipoylprotein:NAD+ oxidoreductase | NAD + Dihydrolipolprotein ⇌ H+ + NADH + Lipoylprotein | cytosol | 1.8.1.4 | MMP1332 | -
3-Phosphoserine:2-oxoglutarate aminotransferase | 3-Phosphonooxypyruvate + L-Glutamate → 2-Oxoglutarate + phosphoserine | cytosol | 2.6.1.52 | MMP0391 | -
L-O-Phosphoserine phosphohydrolase | H2O + phosphoserine → H+ + Phosphate + L-Serine | cytosol | 3.1.3.3 | MMP0542 or MMP0541 | -
Succinyl-CoA:glycine C-succinyl-transferase(decarboxylating) | CoA + L-2-Amino-acetoacetate → Acetyl-CoA + Glycine | cytosol | 2.3.1.29, 2.3.1.37 | MMP1574 | -

Genes: MMP1332, MMP0542, MMP0541, MMP0391, MMP1574